MNXR184389: flavonoid 3'-monooxygenase

Reaction: luteolin (MNXM1086) + Flavin (MNXM729101) + H2O (WATER) = Reduced flavin (MNXM728242) + O2 (MNXM735438) + apigenin (MNXM879)
Not balanced or not checked.
Compounds:
- luteolin (MNXM1086; chebi:57545), C15H9O6, charge -1, SMILES O=C1C=C(C2=CC(O)=C(O)C=C2)OC2=CC([O-])=CC(O)=C12
- Flavin (MNXM729101; seedM:cpd11630), C12H9N4O2*, charge 0, SMILES [*]N1C2=CC(C)=C(C)C=C2N=C2C(=O)NC(=O)N=C21
- H2O (WATER; mnx:WATER), H2O, charge 0, SMILES [H]O[H]
- Reduced flavin (MNXM728242; seedM:cpd21035), C12H11N4O2*, charge 0, SMILES [*]N1C2=CC(C)=C(C)C=C2NC2C(=O)NC(=O)N=C21
- O2 (MNXM735438; chebi:15379), O2, charge 0, SMILES O=O
- apigenin (MNXM879; chebi:58470), C15H9O5, charge -1, SMILES O=C1C=C(C2=CC=C(O)C=C2)OC2=C1C(O)=CC([O-])=C2
EC numbers: 1.14.14.82 (flavonoid 3'-monooxygenase)

The same reaction in each source database:
- ModelSEED rxn42054: O2 + Apigenin + Reduced flavin = H2O + H+ + Luteolin + Flavin
